MNXR137520: Heptadecanoate-transport-via-proton-symport

Reaction: PMF (MNXM01) [side 1] + heptadecanoate (C17:0) (MNXM8705) [side 1] = PMF (MNXM01) [side 2] + heptadecanoate (C17:0) (MNXM8705) [side 2]
Mass and charge balanced. Transport between compartments.

The same reaction in each source database:
- ModelSEED rxn13478 (Heptadecanoate-transport-via-proton-symport; HPDCAt2): H+ [outside] + heptadecanoate (C17:0) [outside] = H+ [inside] + heptadecanoate (C17:0) [inside]
